Pathway: formaldehyde degradation
Organism: Rhodopseudomonas palustris (strain BisA53)

Class: One-carbon metabolism

Sub-pathway: formate from formaldehyde (glutathione route)
Step 1 of 3: Glutathione-dependent formaldehyde-activating enzyme, gene gfa (RPE_4679), UniProt Q07HI5, EC 4.4.1.22
  S-(hydroxymethyl)glutathione = glutathione + formaldehyde [RHEA:22488]
  Cofactors: Zn(2+)
  Function: Catalyzes the condensation of formaldehyde and glutathione to S-hydroxymethylglutathione.
  Evidence for the pathway: by sequence model
